Organism: Escovopsis weberi
Core enzymes: NRPS

Genes, in cluster order
- etpT (DAB41654.1; 338 aa, -): thioredoxin reductase EtpT
- etpE (DAB41655.1; 540 aa, +): cytochrome P450 monooxygenase EtpE
- etpM (DAB41656.1; 403 aa, +): methyltransferase EtpM
- etpA (DAB41657.1; 1302 aa, -): ABC transporter EtpA
- etpB (DAB41658.1; 548 aa, -): cytochrome P450 monooxygenase EtpB
- etpG (DAB41659.1; 239 aa, +): glutathione S-transferase EtpG
- etpK (DAB41660.1; 284 aa, -): gamma-glutamyl cyclotransferase EtpK
- etpP (DAB41661.1; 2260 aa, -): nonribosomal peptide synthetase EtpP
- etpC (DAB41662.1; 501 aa, +): cytochrome P450 monooxygenase EtpC
- etpI (DAB41663.1; 461 aa, -): aminotransferase EtpI
- etpN (DAB41664.1; 290 aa, +): methyltransferase EtpN

References: PMID 29880868, doi:10.1038/s41467-018-04520-1

The cluster makes melinacidin IV (FunBGCs FBGC00605).